# F8
Organism: Homo sapiens
Protein name: Coagulation factor VIII

Receptors in cell-cell communication lists:
1. LRP1 (Prolow-density lipoprotein receptor-related protein 1): listed by Baccin 2019 (via LIANA), CellTalkDB, Cellinker (via LIANA), ConnectomeDB2025, EMBRACE (via LIANA), LIANA consensus, LRdb, NicheNet v1, NicheNet v2, OmniPath ligrecextra, Ramilowski 2015, Raredon 2019, connectomeDB2020, iTALK; secreted ligand; literature supported; stimulation; Vasoactive; PMID 11560943, 12522143
2. ASGR2 (Asialoglycoprotein receptor 2): listed by Baccin 2019 (via LIANA), CellTalkDB, Cellinker (via LIANA), ConnectomeDB2025, EMBRACE (via LIANA), LIANA consensus, LRdb, NicheNet v2, OmniPath ligrecextra, Ramilowski 2015, connectomeDB2020, iTALK; secreted ligand; literature supported; PMID 15946216, 34407556
3. LDLR (Low-density lipoprotein receptor): listed by Baccin 2019 (via LIANA), CellTalkDB, ConnectomeDB2025, EMBRACE (via LIANA), LIANA consensus, LRdb, NicheNet v2, OmniPath ligrecextra, Ramilowski 2015, connectomeDB2020, iTALK; secreted ligand; literature supported; PMID 15840700
4. LRP2 (Low-density lipoprotein receptor-related protein 2): listed by Cellinker (via LIANA), LIANA consensus, NicheNet v2
5. LRP4 (Low-density lipoprotein receptor-related protein 4): listed by Cellinker (via LIANA), LIANA consensus, NicheNet v2
6. ASGR1 (Asialoglycoprotein receptor 1): listed by ConnectomeDB2025; inferred from the human pair; PMID 15946216
7. F10 (Coagulation factor X): listed by NicheNet v2